TLR4, toll-like receptor 4 (Homo sapiens)
=========================================

Lipid-related gene in the LIPID MAPS Proteome Database (LMP002771). Gene ID 7099. UniProt O00206.

Synonyms: ARMD10; CD284; TLR-4; TOLL
Map Location: 9q33.1
Summary: The protein encoded by this gene is a member of the Toll-like receptor (TLR) family which plays a fundamental role in pathogen recognition and activation of innate immunity. TLRs are highly conserved from Drosophila to humans and share structural and functional similarities. They recognize pathogen-associated molecular patterns that are expressed on infectious agents, and mediate the production of cytokines necessary for the development of effective immunity. The various TLRs exhibit different patterns of expression. This receptor has been implicated in signal transduction events induced by lipopolysaccharide (LPS) found in most gram-negative bacteria. Mutations in this gene have been associated with differences in LPS responsiveness. Multiple transcript variants encoding different isoforms have been found for this gene. [provided by RefSeq, Jan 2012]
Disease: Macular degeneration, age-related, 10 (ARMD10) [MIM
Function: Cooperates with LY96 and CD14 to mediate the innate immune response to bacterial lipopolysaccharide (LPS). Acts via MYD88, TIRAP and TRAF6, leading to NF-kappa-B activation, cytokine secretion and the inflammatory response. Also involved in LPS- independent inflammatory responses triggered by free fatty acids, such as palmitate, and Ni(2+). Responses triggered by Ni(2+) require non-conserved histidines and are, therefore, species- specific. In complex with TLR6, promotes sterile inflammation in monocytes/macrophages in response to oxidized low-density lipoprotein (oxLDL) or amyloid-beta 42. In this context, the initial signal is provided by oxLDL- or amyloid-beta 42-binding to CD36. This event induces the formation of a heterodimer of TLR4 and TLR6, which is rapidly internalized and triggers inflammatory response, leading to the NF-kappa-B-dependent production of CXCL1, CXCL2 and CCL9 cytokines, via MYD88 signaling pathway, and CCL5 cytokine, via TICAM1 signaling pathway, as well as IL1B secretion. {ECO
Ptm: N-glycosylated. Glycosylation of Asn-526 and Asn-575 seems to be necessary for the expression of TLR4 on the cell surface and the LPS-response. Likewise, mutants lacking two or more of the other N-glycosylation sites were deficient in interaction with LPS. {ECO
Similarity: Belongs to the Toll-like receptor family.
Similarity: Contains 18 LRR (leucine-rich) repeats.
Similarity: Contains 1 LRRCT domain.
Similarity: Contains 1 TIR domain. {ECO
Subcellular Location: Cell membrane; Single-pass type I membrane protein. Note=Upon complex formation with CD36 and TLR6, internalized through dynamin-dependent endocytosis.
Subunit: Belongs to the lipopolysaccharide (LPS) receptor, a multi-protein complex containing at least CD14, LY96 and TLR4. Binding to bacterial LPS leads to homodimerization. Interacts with LY96 via the extracellular domain. Interacts with MYD88 and TIRAP via their respective TIR domains. Interacts with NOX4. Interacts with CNPY3 (By similarity). Interacts with HSP90B1. The interaction with both CNPY3 and HSP90B1 is required for proper folding in the endoplasmic reticulum. Interacts with MLK4; this interaction leads to negative regulation of TLR4 signaling. Interacts with CD36, following CD36 stimulation by oxLDL or amyloid-beta 42, and forms a heterodimer with TLR6. The trimeric complex is internalized and triggers inflammatory response. LYN kinase activity facilitates TLR4-TLR6 heterodimerization and signal initiation. {ECO
Tissue Specificity: Highly expressed in placenta, spleen and peripheral blood leukocytes. Detected in monocytes, macrophages, dendritic cells and several types of T-cells.
KEGG pathways: HIF-1 signaling pathway; Inflammatory bowel disease (IBD); Proteoglycans in cancer
GO function: lipopolysaccharide binding (NAS); lipopolysaccharide receptor activity (IDA); receptor activity (TAS); transmembrane signaling receptor activity (NAS)
GO process: activation of MAPK activity (ISS); B cell proliferation involved in immune response (IEA); cellular response to lipopolysaccharide (ISS); cellular response to lipoteichoic acid (IEA); cellular response to mechanical stimulus (IEP); defense response to bacterium (TAS); defense response to Gram-negative bacterium (IC); detection of fungus (NAS); detection of lipopolysaccharide (IDA); I-kappaB kinase/NF-kappaB signaling (TAS); I-kappaB phosphorylation (IDA); immune response (TAS); innate immune response (TAS); interferon-gamma production (IEA); intestinal epithelial structure maintenance (ISS); lipopolysaccharide-mediated signaling pathway (IGI); macrophage activation (IMP); MyD88-dependent toll-like receptor signaling pathway (TAS); MyD88-independent toll-like receptor signaling pathway (TAS); negative regulation of ERK1 and ERK2 cascade (ISS); negative regulation of interferon-gamma production (ISS); negative regulation of interleukin-17 production (ISS); negative regulation of interleukin-23 production (ISS); negative regulation of interleukin-6 production (ISS); negative regulation of osteoclast differentiation (NAS); negative regulation of tumor necrosis factor production (ISS); nitric oxide production involved in inflammatory response (IEA); positive regulation of B cell proliferation (IEA); positive regulation of chemokine production (IDA); positive regulation of ERK1 and ERK2 cascade (IEA); positive regulation of I-kappaB kinase/NF-kappaB signaling (IEA); positive regulation of inflammatory response (IC); positive regulation of interferon-alpha production (ISS); positive regulation of interferon-beta biosynthetic process (IEA); positive regulation of interferon-beta production (ISS); positive regulation of interferon-gamma production (ISS); positive regulation of interleukin-10 production (ISS); positive regulation of interleukin-12 biosynthetic process (IDA); positive regulation of interleukin-12 production (ISS); positive regulation of interleukin-1 production (ISS); positive regulation of interleukin-6 production (IDA); positive regulation of interleukin-8 biosynthetic process (IDA); positive regulation of interleukin-8 production (IDA); positive regulation of JNK cascade (IEA); positive regulation of macrophage cytokine production (IEA); positive regulation of MHC class II biosynthetic process (IEA); positive regulation of NF-kappaB import into nucleus (IDA); positive regulation of NF-kappaB transcription factor activity (IDA); positive regulation of nitric oxide biosynthetic process (IEA); positive regulation of nitric-oxide synthase biosynthetic process (ISS); positive regulation of nucleotide-binding oligomerization domain containing 1 signaling pathway (IEA); positive regulation of nucleotide-binding oligomerization domain containing 2 signaling pathway (IEA); positive regulation of platelet activation (ISS); positive regulation of transcription from RNA polymerase II promoter (ISS); positive regulation of tumor necrosis factor biosynthetic process (IDA); positive regulation of tumor necrosis factor production (ISS); regulation of cytokine secretion (IEA); response to lipopolysaccharide (IC); T-helper 1 type immune response (NAS); toll-like receptor 2 signaling pathway (TAS); toll-like receptor 3 signaling pathway (TAS); toll-like receptor 4 signaling pathway (TAS); toll-like receptor signaling pathway (TAS); toll-like receptor TLR1:TLR2 signaling pathway (TAS); toll-like receptor TLR6:TLR2 signaling pathway (TAS); TRIF-dependent toll-like receptor signaling pathway (TAS)
GO component: cytoplasm (IDA); endosome membrane (TAS); external side of plasma membrane (IDA); integral component of plasma membrane (IDA); lipopolysaccharide receptor complex (IDA); perinuclear region of cytoplasm (IDA); plasma membrane (IDA)
Domains: Cysteine-rich flanking region, C-terminal; Leucine rich repeat 4; Leucine-rich repeat; Leucine-rich repeat, typical subtype; Toll-like receptor; Toll-like receptor 4; Toll/interleukin-1 receptor homology (TIR) domain